Pathway figure: Emerging roles of inflammasome‐dependent cytokines in cancer development
Paper: The emerging roles of inflammasome‐dependent cytokines in cancer development. Hanne Van Gorp, et al. EMBO Rep. 2019 Jun;20(6):e47575. PMC6549028, F1
Automatic matches of the figure's words to Homo sapiens gene names (unchecked): RHO, AIM2, COIL, IL1B, HMGB1

Caption: The canonical inflammasome pathway is triggered by multiple pathogens and inflammatory agents. The presence of PAMPs and DAMPs is sensed by specific innate immune sensors which results in their oligomerization and ultimately inflammasome assembly. Innate immune sensors known to engage well‐defined inflammasomes are a subset of NOD‐like receptors (NLRP1b, NLRC4 and NLRP3), a member of the HIN200/AIM2‐like receptor family (AIM2) and a member of TRIM family (Pyrin/TRIM20). The NLRP1b inflammasome responds to lethal factor produced by Bacillus anthracis and assembles an inflammasome by recruiting caspase‐1 through its CARD domain or through ASC as an adaptor. NAIPs function as direct receptors for bacterial flagellin and the type 3 secretion system (T3SS). Ligand binding results in NAIP activation, allowing it to recruit and activate the NLRC4 inflammasome which can form complexes with or without recruiting ASC. Upon cytosolic recognition of viral, bacterial or host‐derived double‐stranded DNA, the AIM2 inflammasome is assembled. Activation of the Pyrin inflammasome on the other hand is triggered by RhoA GTPase‐inactivating modifications induced by various bacterial toxins. Finally, the NLRP3 inflammasome responds to intracellular damage induced by pathogenic or sterile insults. Potassium efflux is thought to be the common event associated with the diverse array of NLRP3 stimuli. While the PYD‐based sensors (NLRP3, AIM2 and Pyrin) require the bipartite adaptor protein ASC to recruit caspase‐1, the CARD‐based sensors (NLRP1b and NLRC4) can recruit caspase‐1 independently of ASC. Oligomerization of pro‐caspase‐1 leads to its autoactivation, and active caspase‐1 catalyses the maturation and secretion of the inflammatory cytokines IL‐1β and IL‐18. Additionally, active caspase‐1 engages pyroptosis by cleaving its substrate gasdermin D. This lytic mode of programmed cell death coincides with the release of alarmins such as IL‐1α and HMGB1. The non‐canonical inflammasome pathway is activated when cytosolic LPS is sensed by pro‐caspase‐11 in mice (or pro‐caspase‐4/5 in humans). Upon oligomerization, active caspase‐11 cleaves gasdermin D to drive pyroptosis. In addition, active caspase‐11 induces non‐canonical activation of NLRP3 resulting in caspase‐1 activation and the maturation of the inflammatory cytokines IL‐1β and IL‐18, which are then released by gasdermin D‐induced pyroptosis. AIM2, absent in melanoma 2; ASC, apoptosis‐associated speck‐like protein containing a CARD; CARD, caspase recruitment domain; DAMP, damage‐associated molecular pattern; dsDNA, double‐stranded DNA; HMGB1, high‐mobility group box 1; LPS, lipopolysaccharide; NAIPs, NLR family apoptosis inhibitory proteins; NLR, NOD‐like receptor; NOD, nucleotide‐binding oligomerization domain; PAMP, pathogen‐associated molecular pattern; PYD, Pyrin domain; TRIM, tripartite motif.
